MNXR168798: reaction in the MetaNetX namespace

Reaction: 2 Fe(II)-[cytochrome b5] + (11E)-octadecenoyl-CoA + O2 = 2 Fe(III)-[cytochrome b5] + (6Z,11E)-octadecadienoyl-CoA + 2 H2O
Not balanced or not checked.
Compounds:
- Fe(II)-[cytochrome b5] (MNXM1090125; rheaG:10438)
- (11E)-octadecenoyl-CoA (MNXM145645; chebi:74296), C39H64N7O17P3S, charge -4, SMILES CCCCCC/C=C/CCCCCCCCCC(=O)SCCNC(=O)CCNC(=O)[C@H](O)C(C)(C)COP(=O)([O-])OP(=O)([O-])OC[C@H]1O[C@@H](N2C=NC3=C2N=CN=C3N)[C@H](O)[C@@H]1OP(=O)([O-])[O-]
- O2 (MNXM735438; chebi:15379), O2, charge 0, SMILES O=O
- Fe(III)-[cytochrome b5] (MNXM1090126; rheaG:10439)
- (6Z,11E)-octadecadienoyl-CoA (MNXM146700; chebi:85652), C39H62N7O17P3S, charge -4, SMILES CCCCCC/C=C/CCC/C=C\CCCCC(=O)SCCNC(=O)CCNC(=O)[C@H](O)C(C)(C)COP(=O)([O-])OP(=O)([O-])OC[C@H]1O[C@@H](N2C=NC3=C2N=CN=C3N)[C@H](O)[C@@H]1OP(=O)([O-])[O-]
- H2O (WATER; mnx:WATER), H2O, charge 0, SMILES [H]O[H]

The same reaction in each source database:
- Rhea 46064: (11E)-octadecenoyl-CoA + 2 Fe(II)-[cytochrome b5] + O2 + 2 H(+) = (6Z,11E)-octadecadienoyl-CoA + 2 Fe(III)-[cytochrome b5] + 2 H2O
